MNXR130194: unspecific monooxygenase

Reaction: 12-methyltetradecanoic acid + O2 + NADPH = Hydroxylated 12-methyl-tetradecanoic acid + NADP(+) + H2O
Not balanced or not checked.
Compounds:
- 12-methyltetradecanoic acid (MNXM1364063; chebi:39251), C15H30O2, charge 0, SMILES CCC(C)CCCCCCCCCCC(=O)O
- O2 (MNXM735438; chebi:15379), O2, charge 0, SMILES O=O
- NADPH (MNXM738702; chebi:57783), C21H26N7O17P3, charge -4, SMILES NC(=O)C1=CN([C@@H]2O[C@H](COP(=O)([O-])OP(=O)([O-])OC[C@H]3O[C@@H](N4C=NC5=C4N=CN=C5N)[C@H](OP(=O)([O-])[O-])[C@@H]3O)[C@@H](O)[C@H]2O)C=CC1
- Hydroxylated 12-methyl-tetradecanoic acid (MNXM167955; sabiorkM:26104)
- NADP(+) (MNXM5; chebi:58349), C21H25N7O17P3, charge -3, SMILES NC(=O)C1=CC=C[N+]([C@@H]2O[C@H](COP(=O)([O-])OP(=O)([O-])OC[C@H]3O[C@@H](N4C=NC5=C4N=CN=C5N)[C@H](OP(=O)([O-])[O-])[C@@H]3O)[C@@H](O)[C@H]2O)=C1
- H2O (WATER; mnx:WATER), H2O, charge 0, SMILES [H]O[H]
EC numbers: 1.14.14.1 (unspecific monooxygenase)

The same reaction in each source database:
- SABIO-RK 10975: H+ + NADPH + O2 + 12-Methyl-tetradecanoic acid = H2O + NADP+ + Hydroxylated 12-methyl-tetradecanoic acid
